Candidate Homo sapiens genes, from OCR of the figure and alias matching: EGFR, MGMT, BCL2, JUN, MTOR, SV2A, PLK1

Caption: Mechanisms of anti-gliomagenic effects of different psychiatric and non-psychiatric drugs as demonstrated via in vitro studies.
Paper: Drug Repositioning in Glioblastoma: A Pathway Perspective. Sze Kiat Tan, et al. Front Pharmacol. 2018;9:218. PMC5864870, F1
Pathway figure: Anti-gliomagenic effects of different psychiatric and non-psychiatric drugs as demonstrated via in vitro studies
